EC 2.3.1.254: N-terminal methionine N(alpha)-acetyltransferase NatB

Class: Transferases (EC 2.-.-.-) > Acyltransferases (EC 2.3.-.-) > Transferring groups other than amino-acyl groups (EC 2.3.1.-)
Reaction catalysed:
- N-terminal L-methionyl-L-asparaginyl-[protein] + acetyl-CoA = N-terminal N(alpha)-acetyl-L-methionyl-L-asparaginyl-[protein] + CoA + H(+)
- N-terminal L-methionyl-L-glutaminyl-[protein] + acetyl-CoA = N-terminal N(alpha)-acetyl-L-methionyl-L-glutaminyl-[protein] + CoA + H(+)
- N-terminal L-methionyl-L-aspartyl-[protein] + acetyl-CoA = N-terminal N(alpha)-acetyl-L-methionyl-L-aspartyl-[protein] + CoA + H(+)
- N-terminal L-methionyl-L-glutamyl-[protein] + acetyl-CoA = N-terminal N(alpha)-acetyl-L-methionyl-L-glutamyl-[protein] + CoA + H(+)
Rhea reactions: N-terminal L-methionyl-L-aspartyl-[protein] + acetyl-CoA = N-terminal N(alpha)-acetyl-L-methionyl-L-aspartyl-[protein] + CoA + H(+) (RHEA:50480); N-terminal L-methionyl-L-asparaginyl-[protein] + acetyl-CoA = N-terminal N(alpha)-acetyl-L-methionyl-L-asparaginyl-[protein] + CoA + H(+) (RHEA:50484); N-terminal L-methionyl-L-glutamyl-[protein] + acetyl-CoA = N-terminal N(alpha)-acetyl-L-methionyl-L-glutamyl-[protein] + CoA + H(+) (RHEA:50488); N-terminal L-methionyl-L-glutaminyl-[protein] + acetyl-CoA = N-terminal N(alpha)-acetyl-L-methionyl-L-glutaminyl-[protein] + CoA + H(+) (RHEA:50492)
Comments:
- N-terminal acetylases (NATs) catalyze the covalent attachment of an acetyl moiety from acetyl-CoA to the free alpha-amino group at the N-terminus of a protein.
- This irreversible modification neutralizes the positive charge at the N-terminus and makes the N-terminal residue larger and more hydrophobic, and may also play a role in membrane targeting and gene silencing.
- The NatB complex is found in all eukaryotic organisms, and specifically targets N-terminal L-methionine residues attached to Asn, Asp, Gln, or Glu residues at the second position.
- Formerly EC 2.3.1.88.

Swiss-Prot proteins (10 in 10 organisms):
- Arabidopsis thaliana (Mouse-ear cress): NAA20 (Q8LGI8)
- Bacillus subtilis (strain 168): huaK (O34536)
- Danio rerio (Zebrafish) (Brachydanio rerio): naa20 (Q58ED9)
- Homo sapiens (Human): NAA20 (P61599)
- Macaca fascicularis (Crab-eating macaque) (Cynomolgus monkey): NAA20 (Q2PFM2)
- Mus musculus (Mouse): Naa20 (P61600)
- Saccharomyces cerevisiae (strain ATCC 204508 / S288c) (Baker's yeast): NAT3 (Q06504)
- Schizosaccharomyces pombe (strain 972 / ATCC 24843) (Fission yeast): naa20 (O74457)
- Xenopus laevis (African clawed frog): naa20 (Q7ZXR3)
- Xenopus tropicalis (Western clawed frog) (Silurana tropicalis): naa20 (Q6P632)
